Pathway figure: Mechanisms underlying SALL4 regulation and function in gastric cancer
Paper: SALL4 in gastrointestinal tract cancers: upstream and downstream regulatory mechanisms. Tairan Wang, et al. Mol Med. 2024;30(NA). PMC11000312, F2
Text mining of the figure suggests these Homo sapiens genes: SALL4, CTNNB1, GC, EZH2, KDM6A, HK2, CD44, TGFBI, STAT3

Caption: Mechanisms underlying SALL4 regulation and function in gastric cancer. YAP increases the transcription of SALL4. miR-16 downregulates the mRNA level of SALL4, while miR-188-5p expression positively correlates with SALL4 expression. SALL4 targets TGF-β1 and activates the TGF-β/SMAD signaling pathway. HK-2 is another downstream target of SALL4, which promotes glycolysis in gastric cancer. In gastric cancer, CD44 and VEGF are also the downstream targets of SALL4, and are responsible for the oncogenic roles and angiogenesis respectively. Dual-regulated of EZH2 and KDM6A on SALL4 modulates tumor progression via Wnt/β-Catenin pathway in GC
